A drug

Properties
Source: Piper longum
Component: Piperine, Piperlongumine, Piperlonguminine, Chavicine

Efficacy
Analgesic, Antidiarrheal, Stomachic

This drug is Indian long pepper fruit.
KEGG drug D09175

Classification
Risk category of Japanese OTC drugs > Third-class OTC drugs > Crude drugs > Indian long pepper fruit
Crude drugs > Other flowering plants > Piperaceae (pepper family)

Comment
Piperaceae (pepper family) Indian long pepper fruit

Cross-references
PubChem: 96025855
